A drug

Properties:
  Formula: C3460H5320N996O1029S56
  Exact mass: 79077.8940
  Mol weight: 79129.09
  Type: Peptide
  Sequence: (alpha-Chain) QRKRRNTIHE FKKSAKTTLI KIDPALKIKT KKVNTADQCA NRCTRNKGLP FTCKAFVFDK ARKQCLWFPF NSMSSGVKKE FGHEFDLYEN KDYIRNCIIG KGRSYKGTVS ITKSGIKCQP WSSMIPHEHS YRGKDLQENY CRNPRGEEGG PWCFTSNPEV RYEVCDIPQC SEVECMTCNG ESYRGLMDHT ESGKICQRWD HQTPHRHKFL PERYPDKGFD DNYCRNPDGQ PRPWCYTLDP HTRWEYCAIK TCADNTMNDT DVPLETTECI QGQGEGYRGT VNTIWNGIPC QRWDSQYPHE HDMTPENFKC KDLRENYCRN PDGSESPWCF TTDPNIRVGY CSQIPNCDMS HGQDCYRGNG KNYMGNLSQT RSGLTCSMWD KNMEDLHRHI FWEPDASKLN ENYCRNPDDD AHGPWCYTGN PLIPWDYCPI SRCEGDTTPT IVNLDHPVIS CAKTKQLR (beta-Chain) VVNGIPTRTN IGWMVSLRYR NKHICGGSLI KESWVLTARQ CFPSRDLKDY EAWLGIHDVH GRGDEKCKQV LNVSQLVYGP EGSDLVLMKL ARPAVLDDFV STIDLPNYGC TIPEKTSCSV YGWGYTGLIN YDGLLRVAHL YIMGNEKCSQ HHRGKVTLNE SEICAGAEKI GSGPCEGDYG GPLVCEQHKM RMVLGVIVPG RGCAIPNRPG IFVRVAYYAK WIHKIILTYK VPQS (Disulfide bridge: A39-A65, A43-A53, A97-A170, A118-A153, A141-A165, A175-A252, A196-A235, A224-A247, A269-A347, A290-A329, A318-A341, A355-A433, A376-A416, A404-A428, A451-B110, B25-B41, B118-B185, B148-B164, B175-B203)

Efficacy:
  Neuroprotectant, Hepatocyte growth factor replacement

Targets:
  HGF

Pathways of the targets:
  Focal adhesion (hsa04510)

The drug described above: Oremepermin alfa (USAN/INN)
KEGG drug D12398
Also called: Oremepermin alfa (genetical recombination) (JAN)

Classification:
  Target-based classification of drugs > Cytokines and receptors > Cytokines > Growth factors (RTK-binding) > HGF

Comment:
  Treatment of spinal cord injury

Cross-references:
  CAS: 2396744-46-8
  PubChem: 497620811
